gamma-glutamyl-beta-aminopropiononitrile amidohydrolase
KEGG reaction R03971

## Equation
3-Aminopropiononitrile + L-Glutamate <=> gamma-Glutamyl-beta-aminopropiononitrile + H2O

## Compounds
* H2O (C00001, H2O)
* L-Glutamate (C00025, C5H9NO4)
* 3-Aminopropiononitrile (C05670, C3H6N2)
* gamma-Glutamyl-beta-aminopropiononitrile (C06114, C8H13N3O3)

## Substrate-product pairs
* L-Glutamate / gamma-Glutamyl-beta-aminopropiononitrile (RC00090)
* 3-Aminopropiononitrile / gamma-Glutamyl-beta-aminopropiononitrile (RC00096)

## Pathways
* Cyanoamino acid metabolism (map00460)

## Enzymes
* gamma-glutamyltransferase (EC 2.3.2.2)

## Orthologs
* gamma-glutamyltranspeptidase / glutathione hydrolase (ggt, K00681): human GGT6, GGT1, GGT7, GGT5; budding yeast ECM38; E. coli ggt
* gamma-glutamyltranspeptidase / glutathione hydrolase / leukotriene-C4 hydrolase (GGT1_5, CD224, K18592): human GGT2, GGT1, GGT5; Arabidopsis GGT3, GGT4, GGT1, GGT2
